Pathway figure: Targeting purine metabolism in ovarian cancer
Paper: Targeting purine metabolism in ovarian cancer. Jingchun Liu, et al. J Ovarian Res. 2022;15:93. PMC9375293, F2
Text mining of the figure suggests these Homo sapiens genes: TAM, CD4, STAT3

Caption: CD39 and CD73 in TME of OC. CD39 and CD73 localized on the surface of OC cells inhibit immune responses mediated by T cells, MDSC, and TAM in TME, and also induce cisplatin resistance. CD39 and CD73 dephosphorylate eATP to eAMP, ultimately converting it to eAdo. STAT3 induces cell surface acquiring CD39 in TME to promote immunosuppression. Metformin facilitates AMPKα phosphorylation and inhibits the HIF-α pathway to block the immunosuppression caused by high expression of CD39 and CD73 on MDSC. MDSC: myeloid-deriver suppressor cell; TAM: tumor-associated macrophage; TME: tumor microenvironment; eATP: extracellular ATP; eAMP: extracellular AMP; eAdo: extracellular Ado
